MIR361 (Homo sapiens): relations recorded in Comparative Toxicogenomics Database

MIR361 is affected by Carbon [PMID 26068961]; arsenite(3-) [PMID 22728250]; cadmium dichloride [PMID 20145152]; formaldehyde [PMID 21147603]; hydrogen peroxide [PMID 26339600]; paracetamol [PMID 27397436, 28545106]; progesterone [PMID 30328349]; sodium arsenite [PMID 28972549]; toluene [PMID 28245982].